Organism: Homo sapiens
Source: Almen2009, functional category of intercellular communication
Parent category: receptor

Members (10):
1. BTN1A1, BTN2A1, BTN2A2, BTN2A3P, BTN3A1, BTN3A2, BTN3A3, BTNL3, BTNL8, ERMAP

Category: butyrophilin